Transcription factor: NRF1 (nuclear respiratory factor 1)
Species: Homo sapiens
Database: TRRUST v2
Content: regulatory links found by sentence-based text mining and checked by hand

Activated targets (9):
- SLC46A1 (solute carrier family 46 member 1): PMID 20724482
- CAPNS1 (calpain small subunit 1): PMID 18234454
- SPAST (spastin): PMID 22574173
- FXR2 (FMR1 autosomal homolog 2): PMID 16886907
- FMR1 (fragile X messenger ribonucleoprotein 1): PMID 11058604, 16500891, 15175277, 9302255, 9328468
- CXCR4 (C-X-C motif chemokine receptor 4): PMID 10381170, 20068066
- IDE (insulin degrading enzyme): PMID 22870279
- PRDX3 (peroxiredoxin 3): PMID 21051700
- PRDX5 (peroxiredoxin 5): PMID 21051700

Targets, direction not stated (6):
- GALNT3 (polypeptide N-acetylgalactosaminyltransferase 3): PMID 10626815
- NQO1 (NAD(P)H quinone dehydrogenase 1): PMID 11035254
- SDHB (succinate dehydrogenase complex iron sulfur subunit B): PMID 9492280
- TOMM34 (translocase of outer mitochondrial membrane 34): PMID 18364745
- SNRPN (small nuclear ribonucleoprotein polypeptide N): PMID 16116039
- COX6A1 (cytochrome c oxidase subunit 6A1): PMID 10773445
